Organism: Homo sapiens

Receptors in cell-cell communication lists:
1. PTPRD (Receptor-type tyrosine-protein phosphatase delta): listed by CellChatDB v2, CellPhoneDB v5, ConnectomeDB2025, LIANA consensus, NicheNet v2, OmniPath ligrecextra, connectomeDB2020; SLITRK signalling; secreted signaling; Signaling by SLIT and NTRK-like protein; ligand-receptor; plasma membrane ligand; PMID 30648269, 30822649, 29100073, 34966732, 25989451, 23345436
2. PTPRS (Receptor-type tyrosine-protein phosphatase S): listed by CellChatDB v2, CellPhoneDB v5, ConnectomeDB2025, LIANA consensus, NicheNet v2, OmniPath ligrecextra, connectomeDB2020; SLITRK signalling; secreted signaling; Signaling by SLIT and NTRK-like protein; ligand-receptor; plasma membrane ligand; PMID 30648269, 30822649, 29100073, 34966732, 23345436

Ligand: SLITRK2
Protein name: SLIT and NTRK-like protein 2